mtbl (ZFIN:ZDB-GENE-110414-3)
Organism: Danio rerio
Type: Gene Ontology causal activity model

Annotated activities:
- mtbl acts causally upstream of or within angiogenesis [PMID 26198291]